TAX1BP1 (Tax1 (human T-cell leukemia virus type I) binding protein 1)
Signalling relations curated in SPIKE. Organism: Homo sapiens.

Interacts with: RALBP1 (IP) [PMID 17703191]; UBC [PMID 18239685]; TNFAIP3 (IP) [PMID 11389905, 20599425]; TRAF6 (IP) [PMID 17703191]; TBC1D17 (IP) [PMID 16169070]; RNF11 (Y2H) [PMID 15231748]